Selected pathways of mitochondrial ROS stress
Interplay of oxidative stress and antioxidant mechanisms in cancer development and progression. Klaudia Jomova, et al. Arch Toxicol. 2025 Sep 4;100(1). PMC12858508, F5

Selected pathways of mitochondrial ROS stress. Abbreviations: NADH Ubiquinone Oxidoreductase Core Subunit S8 (NDFUS8), Pyrroline-5-carboxylate reductase 1 (PYCR1), Lon protease family (Lon), proinflammatory cytokines (IL-1, IL-6, and TNF-α), epithelial–mesenchymal transition (EMT), programmed death-ligand 1 (PD-L1), extracellular vesicles (EVs)

Automatic matches of the figure's words to Homo sapiens gene names (unchecked): LONP1, ERVK-8, ERVK-10, ERVK-9, ERVK-21, ERVK-18, ERVK-25, ERVK-24, ERVK-19, PYCR1, NFKB1, IL1B, IL6, TNF, MAPK1, MAPK3, MAPK11, MAPK12, MAPK13, MAPK14, MAPK8, MAPK9, MAPK10, ITK, SLC22A3, CD274
